Neuraminidase (gene NA, UniProt Q6J8E4, HMDBP14425)

Organism: Influenza A virus (A/HK/212/03 (H5N1))
EC: 3.2.1.18
Specific function: Catalyzes the removal of terminal sialic acid residues from viral and cellular glycoconjugates. Cleaves off the terminal sialic acids on the glycosylated HA during virus budding to facilitate virus release. Additionally helps virus spread through the circulation by further removing sialic acids from the cell surface. These cleavages prevent self-aggregation and ensure the efficient spread of the progeny virus from cell to cell. Otherwise, infection would be limited to one round of replication. Described as a receptor-destroying enzyme because it cleaves a terminal sialic acid from the cellular receptors. May facilitate viral invasion of the upper airways by cleaving the sialic acid moieties on the mucin of the airway epithelial cells. Likely to plays a role in the budding process through its association with lipid rafts during intracellular transport. May additionally display a raft-association independent effect on budding. Plays a role in the determination of host range restriction on replication and virulence. Sialidase activity in late endosome/lysosome traffic seems to enhance virus replication.
Domains: Neur (PF00064)

Gene Ontology
Biological process: carbohydrate metabolic process; viral budding from plasma membrane
Cellular component: integral to membrane; host cell plasma membrane; virion membrane
Molecular function: metal ion binding; exo-alpha-(2->3)-sialidase activity; exo-alpha-(2->6)-sialidase activity; exo-alpha-(2->8)-sialidase activity

References
PMID 15148370